Deoxyguanosine
Canis lupus familiaris, Comparative Toxicogenomics Database, MeSH D003849

Effects on cell and tissue processes:
- Deoxyguanosine inhibits the reaction [favipiravir results in increased negative regulation of viral process], in Madin Darby Canine Kidney Cells (PMID 15728892)
- Deoxyguanosine inhibits the reaction [Ribavirin results in increased negative regulation of viral process], in Madin Darby Canine Kidney Cells (PMID 15728892)
